hsa-miR-195-5p
Organism: Homo sapiens
Identifier: MIMAT0000461

Regulation collected from pathway and interaction resources:
1. E2F1 (Transcription factor E2F1) induces transcription of hsa-miR-195-5p [TransmiR; PMID 20404092]
2. E2F3 (Transcription factor E2F3) induces transcription of hsa-miR-195-5p [TransmiR; PMID 20404092]
3. EGR3 (Early growth response protein 3) induces transcription of hsa-miR-195-5p [TransmiR; PMID 20156358]
4. HDAC3 (Histone deacetylase 3) represses transcription of hsa-miR-195-5p [TransmiR; PMID 27179445]
5. MYC (Myc proto-oncogene protein) represses transcription of hsa-miR-195-5p [TransmiR; PMID 18066065]
6. SP1 (Transcription factor Sp1) induces transcription of hsa-miR-195-5p [TransmiR; PMID 27179445]
7. STAT5A (Signal transducer and activator of transcription 5A) represses transcription of hsa-miR-195-5p [TransmiR; PMID 20008792]